A compound

## Properties
Formula: C5H9O7P
Exact mass: 212.0086
Mol weight: 212.09

## Reactions
3-(Hydrohydroxyphosphoryl)pyruvate + Acetyl-CoA + H2O <=> this compound + CoA (R08870, EC 2.3.3.18)
this compound <=> 3-Phosphinomethylmalate (R11408, EC 4.2.1.166)

## Pathways
Phosphonate and phosphinate metabolism (map00440)
Biosynthesis of secondary metabolites (map01110)

The compound described above: 2-Phosphinomethylmalate
KEGG compound C17947
Also called: 2-Phosphinomethylmalic acid; 2-(Hydrohydroxyphosphorylmethyl)malate

## Cross-references
CAS: 95114-79-7
PubChem: 96024168
NIKKAJI: J431.391G
